Organism: Mus musculus
Assembly: Heterotrimer.

Components:
- Lamc1 (Laminin subunit gamma-1, UniProt P02468), 1 copy
- Lamb1 (Laminin subunit beta-1, UniProt P02469), 1 copy
- Lama3 (Laminin subunit alpha-3, UniProt Q61789-1), 1 copy

Evidence: biological system reconstruction evidence based on inference from background scientific knowledge used in manual assertion (ECO:0005547)
References: PMID 17453709

Complex: Laminin-311 complex variant B
Complex Portal accession: CPX-3167
Also called: LM-3B11; LM-6B

Major component of basment membranes which binds to cells via a high affinity, cell-surface receptor. Role in the attachment, migration and organization of cells into tissues during embryonic development by interacting with other extracellular matrix components. Assembles into fibrils in a process which requires GTPase activity and the involvement of the actin network.

Properties: Complex glycoprotein, consisting of three different polypeptide chains (alpha, beta, gamma), which are bound to each other by disulfide bonds into a cross-shaped molecule comprising one long and three short arms with globules at each end.

Gene Ontology: laminin-6 complex (GO:0005611); extracellular matrix structural constituent (GO:0005201); regulation of cell migration (GO:0030334); regulation of embryonic development (GO:0045995); regulation of cell adhesion (GO:0030155)